MNXR156853: Exchange of IleAsp

Reaction: Isolecyl-Aspartate [side 1] = Isolecyl-Aspartate [side 2]
Mass and charge balanced. Transport between compartments.

The same reaction in each source database:
- BiGG EX_ileasp_e (Exchange of IleAsp): Isolecyl-Aspartate [model boundary] = Isolecyl-Aspartate [extracellular]
